THEM5 (Homo sapiens): relations recorded in Comparative Toxicogenomics Database
Gene-to-gene relations here were derived automatically, often by joining two papers through a shared chemical. They need not mean that one gene acts on the other.

THEM5 is affected by 17beta-estradiol [PMID 31614463]; 3-methylcholanthrene [PMID 20348232]; Arsenic [PMID 25304211]; CGP 52608 [PMID 28238834]; Resveratrol [PMID 23557933]; aristolochic acid A [PMID 33212167]; benzo[a]pyrene [PMID 27901495]; bisphenol A [PMID 28505145, 31601247]; fulvestrant [PMID 31601247]; propanal [PMID 26079696]; sodium arsenite [PMID 34032870].
THEM5 is in a complex with AHR; RORA.